Pathway figure: Biochemical mechanisms of oncometabolite accumulation
Paper: Metabolic Plasticity of Tumor Cell Mitochondria. Giuseppe Cannino, et al. Front Oncol. 2018;8:333. PMC6117394, Figure 4
Candidate Homo sapiens genes, from OCR of the figure and alias matching: ZEB1, IDH1, KEAP1, IDH2, FH, ACO2, GSR

Caption: Biochemical mechanisms of oncometabolite accumulation. Inactivating mutations in genes encoding succinate dehydrogenase (SDH) and fumarate hydratase (FH), as well as oncogenic mutations in isocytrate dehydrogenase (IDH), lead to the accumulation of succinate, fumarate and D-2-hydroxyglutarate (D-2-HG). These oncometabolites inhibit α-KG-dependent dioxygenases, including prolyl hydroxylases (PHDs), the ten-eleven translocation (TET) family of methylcytosine hydroxylases and histone lysine demethylases (KDMs), leading to HIF1α stabilization and alterations in gene expression through epigenetic modifications. Separately, fumarate inactivates by succination both aconitase 2 (ACO2) and Kelch-like ECH associated protein 1 (KEAP1), which results in the activation of the antioxidant pathway mediated by NRF2, and also generates succinated glutathione (GSF), an alternative substrate to glutathione reductase (GSR). Additionally, tumor cells can use alternative ways to increase oncometabolite concentration, such as the upregulation of the mitochondrial chaperone TRAP1, which inhibits the activity of SDH, leading to the intracellular accumulation of succinate. 2SC, succination of cysteine residues; EMT, epithelial-to-mesenchymal transition; GSH, reduced glutathione; HO-1, heme oxygenase-1; IMS, intermembrane space, M, methylation; OAA, oxaloacetate; P, phosphorylation, Succ-CoA, succinyl-CoA; U, ubiquitination.
